RHEA:70275: raffinose + H2O = sucrose + D-galactose

Participants:
- raffinose: CHEBI:16634; formula C18H32O16, charge 0; SMILES OC[C@H]1O[C@H](OC[C@H]2O[C@H](O[C@]3(CO)O[C@H](CO)[C@@H](O)[C@@H]3O)[C@H](O)[C@@H](O)[C@@H]2O)[C@H](O)[C@@H](O)[C@H]1O
- H2O [water]: CHEBI:15377; formula H2O, charge 0; SMILES O
- sucrose: CHEBI:17992; formula C12H22O11, charge 0; SMILES OC[C@H]1O[C@@](CO)(O[C@H]2O[C@H](CO)[C@@H](O)[C@H](O)[C@H]2O)[C@@H](O)[C@@H]1O
- D-galactose [D-galactopyranose]: CHEBI:4139; formula C6H12O6, charge 0; SMILES OC[C@H]1OC(O)[C@H](O)[C@@H](O)[C@H]1O
Reaction SMILES (left to right): OC[C@H]1O[C@H](OC[C@H]2O[C@H](O[C@]3(CO)O[C@H](CO)[C@@H](O)[C@@H]3O)[C@H](O)[C@@H](O)[C@@H]2O)[C@H](O)[C@@H](O)[C@H]1O.[H]O[H]>>OC[C@H]1O[C@@](CO)(O[C@H]2O[C@H](CO)[C@@H](O)[C@H](O)[C@H]2O)[C@@H](O)[C@@H]1O.OC[C@H]1OC(O)[C@H](O)[C@@H](O)[C@H]1O
Status: approved, chemically balanced.
Gene Ontology function: GO:0052692 raffinose alpha-galactosidase activity
Cross-references: MetaCyc RXN-11502; KEGG R01103; KEGG R06070

Enzymes curated in Swiss-Prot (1 proteins, 1 organisms):
- Oryza sativa subsp. japonica (Rice): Os10g0493600, Alpha-galactosidase (Q9FXT4; physiological direction left-to-right; experimental; PMID:12423882)

Literature: PMID:12423882
